# hsa-miR-20a-5p (part 2 of 2)

Organism: Homo sapiens
Source: miRTarBase
Content: experimentally tested microRNA to target interactions; genes are those of the organism named

Weak evidence from HITS-CLIP, PMID 23313552, continued:
LINC00598, LRIF1, LRRD1, LY6G5B, MAN2B2, METTL8, MSH3, MTRFR, MYLK3, MYO1F, MYPN, NUDT3, NUGGC, OCIAD1, ORAI2, PARD3, PDE4C, PDHB, PRXL2A, PTGIS, QRFPR, RABGAP1L, RBM41, RFK, RNF115,
RNF19B, RNF34, RPL14, SANBR, SERINC1, SF3B3, SH3BP5, SLC1A5, SLC25A33, SLC6A4, SLC7A11, STX4, SUGP1, SYNPO2L, TENT4B, THEM4, TLR7, TMOD3, TNIP3, TRAF3IP2, TRIOBP, TSPAN6, UBE2V2, UBOX5, VPS53,
WWC1, XTBD1, ZBTB25, ZMAT3, ZNF174, ZNF347, ZNF426, ZNF446, ZNF578, ZNF665, ZNF7, ZYG11A

Weak evidence from HITS-CLIP, PMID 23706177 (6):
- ZNF785 (zinc finger protein 785)
- ABI2 (abl interactor 2)
- N4BP2L2 (NEDD4 binding protein 2 like 2)
- WDR73 (WD repeat domain 73)
- RMND1 (required for meiotic nuclear division 1 homolog)
- RAB42 (RAB42, member RAS oncogene family)

Weak evidence from HITS-CLIP, PMID 23824327 (35):
- APOH (apolipoprotein H)
- ATAT1 (alpha tubulin acetyltransferase 1)
- BRI3BP (BRI3 binding protein)
- C15orf40 (chromosome 15 open reading frame 40)
- CBX5 (chromobox 5)
- CBX8 (chromobox 8)
- CDIN1 (CDAN1 interacting nuclease 1)
- CYB5A (cytochrome b5 type A)
- DEGS1 (delta 4-desaturase, sphingolipid 1)
- DHODH (dihydroorotate dehydrogenase (quinone))
- ELOC (elongin C)
- FAXC (failed axon connections homolog, metaxin like GST domain containing)
- FEM1A (fem-1 homolog A)
- GATAD1 (GATA zinc finger domain containing 1)
- GRK3 (G protein-coupled receptor kinase 3)
- GTF2H2C (GTF2H2 family member C)
- H2BC8 (H2B clustered histone 8)
- HIP1 (huntingtin interacting protein 1)
- ICA1L (islet cell autoantigen 1 like)
- KIAA0232 (KIAA0232)
- LIAS (lipoic acid synthetase)
- LSM3 (LSM3 homolog, U6 small nuclear RNA and mRNA degradation associated)
- MELK (maternal embryonic leucine zipper kinase)
- MFSD2A (MFSD2 lysolipid transporter A, lysophospholipid)
- OSTM1 (osteoclastogenesis associated transmembrane protein 1)
- PAK6 (p21 (RAC1) activated kinase 6)
- PNRC1 (proline rich nuclear receptor coactivator 1)
- POLM (DNA polymerase mu)
- POLR3F (RNA polymerase III subunit F)
- RANGAP1 (Ran GTPase activating protein 1)
- SPCS1 (signal peptidase complex subunit 1)
- SPIB (Spi-B transcription factor)
- SRCAP (Snf2 related CREBBP activator protein)
- TM4SF5 (transmembrane 4 L six family member 5)
- WDR53 (WD repeat domain 53)

Weak evidence from HITS-CLIP, PMID 24906430 (3):
- PRKCB (protein kinase C beta)
- PIWIL2 (piwi like RNA-mediated gene silencing 2)
- MYH9 (myosin heavy chain 9)

Weak evidence from HITS-CLIP, PMID 27418678 (11):
- C17orf75 (chromosome 17 open reading frame 75)
- DCPH1 (damage control phosphatase 1)
- DNAAF10 (dynein axonemal assembly factor 10)
- FAM241A (family with sequence similarity 241 member A)
- LRRC58 (leucine rich repeat containing 58)
- MPPE1 (metallophosphoesterase 1)
- MRPS10 (mitochondrial ribosomal protein S10)
- OLAH (oleoyl-ACP hydrolase)
- SON (SON DNA and RNA binding protein)
- SP2 (Sp2 transcription factor)
- ZNF786 (zinc finger protein 786)

Weak evidence from Immunohistochemistry, Microarray, qRT-PCR, PMID 20926598 (1):
MUC17

Weak evidence from In situ hybridization, Next Generation Sequencing (NGS), qRT-PCR, PMID 26233958 (2):
- PRRG1 (proline rich and Gla domain 1)
- NTN4 (netrin 4)

Weak evidence from PAR-CLIP, HITS-CLIP, PMID 21572407 (4):
CERCAM ULK1 USP48 ACSL4

Weak evidence from PAR-CLIP, PMID 20371350 (34):
AGMAT, BICD2, C18orf32, CAV1, CCDC6, CCDC71L, CEP43, CKAP2, CLIP4, COX6B1, DCAF8, DSPP, EIF4A2, F2R, GPR137B, HMGB2, ITGB1, KCNB1, KDM6B, LRP12, LRPAP1, NKIRAS1, OTUD4, PRRG4, RACGAP1,
RPL17-C18orf32, RPRD2, RRAS2, SESN3, SNAP47, TSKU, ZBTB37, ZNF35, ZNF354B

Weak evidence from PAR-CLIP, PMID 21572407 (68):
- ARSJ (arylsulfatase family member J)
- CBX1 (chromobox 1)
- CLIC4 (CLIC family member 4)
- CSDE1 (cold shock domain containing E1)
- DIS3L (DIS3 like exosome 3'-5' exoribonuclease)
- DNAJC28 (DnaJ heat shock protein family (Hsp40) member C28)
- DYRK2 (dual specificity tyrosine phosphorylation regulated kinase 2)
- EIF2S1 (eukaryotic translation initiation factor 2 subunit alpha)
- ENPP5 (ectonucleotide pyrophosphatase/phosphodiesterase family member 5)
- EPHA4 (EPH receptor A4)
- F2RL3 (F2R like thrombin or trypsin receptor 3)
- FAM89A (family with sequence similarity 89 member A)
- FEM1B (fem-1 homolog B)
- FICD (FIC domain protein adenylyltransferase)
- FJX1 (four-jointed box kinase 1)
- FMNL2 (formin like 2)
- FOXC1 (forkhead box C1)
- FOXJ2 (forkhead box J2)
- FRS2 (fibroblast growth factor receptor substrate 2)
- GDF11 (growth differentiation factor 11)
- GNPTAB (N-acetylglucosamine-1-phosphate transferase subunits alpha and beta)
- H2BC5 (H2B clustered histone 5)
- HOXD11 (homeobox D11)
- HSPA4L (heat shock protein family A (Hsp70) member 4 like)
- ISOC1 (isochorismatase domain containing 1)
- LEPROT (leptin receptor overlapping transcript)
- LUZP2 (leucine zipper protein 2)
- MAVS (mitochondrial antiviral signaling protein)
- MCC (MCC regulator of Wnt signaling pathway)
- MOSMO (modulator of smoothened)
- PHAF1 (phagophore assembly factor 1)
- PLRG1 (pleiotropic regulator 1)
- PLS1 (plastin 1)
- POLR3A (RNA polymerase III subunit A)
- PRKACB (protein kinase cAMP-activated catalytic subunit beta)
- PTPDC1 (protein tyrosine phosphatase domain containing 1)
- PVR (PVR cell adhesion molecule)
- RAB10 (RAB10, member RAS oncogene family)
- RAP2C (RAP2C, member of RAS oncogene family)
- RGMB (repulsive guidance molecule BMP co-receptor b)
- RHOC (ras homolog family member C)
- RLIM (ring finger protein, LIM domain interacting)
- RORA (RAR related orphan receptor A)
- RPF2 (ribosome production factor 2 homolog)
- RRN3 (RNA polymerase I transcription factor RRN3)
- SAMD12 (sterile alpha motif domain containing 12)
- SAMD8 (sterile alpha motif domain containing 8)
- SCD (stearoyl-CoA desaturase)
- SH3GLB1 (SH3 domain containing GRB2 like, endophilin B1)
- SIK1 (salt inducible kinase 1)
- SLC25A44 (solute carrier family 25 member 44)
- SLC25A46 (solute carrier family 25 member 46)
- SLC5A3 (solute carrier family 5 member 3)
- SMOC1 (SPARC related modular calcium binding 1)
- SOCS7 (suppressor of cytokine signaling 7)
- STK11IP (serine/threonine kinase 11 interacting protein)
- TCF7L2 (transcription factor 7 like 2)
- TMEM100 (transmembrane protein 100)
- TMEM200C (transmembrane protein 200C)
- TRAPPC2 (trafficking protein particle complex subunit 2)
- UBXN2A (UBX domain protein 2A)
- WASL (WASP like actin nucleation promoting factor)
- WIPF2 (WAS/WASL interacting protein family member 2)
- XIAP (X-linked inhibitor of apoptosis)
- YWHAZ (tyrosine 3-monooxygenase/tryptophan 5-monooxygenase activation protein zeta)
- ZNF107 (zinc finger protein 107)
- ZNF681 (zinc finger protein 681)
- ZNF805 (zinc finger protein 805)

Weak evidence from PAR-CLIP, PMID 22012620 (40):
- XIRP2 (xin actin binding repeat containing 2)
- KCNJ8 (potassium inwardly rectifying channel subfamily J member 8)
- SPTLC2 (serine palmitoyltransferase long chain base subunit 2)
- ZMYM1 (zinc finger MYM-type containing 1)
- SERF1A (small EDRK-rich factor 1A)
- ABHD15 (abhydrolase domain containing 15)
- DIAPH2 (diaphanous related formin 2)
- EXO5 (exonuclease 5)
- FBXL7 (F-box and leucine rich repeat protein 7)
- ZNF532 (zinc finger protein 532)
- EIF4H (eukaryotic translation initiation factor 4H)
- TNFRSF10B (TNF receptor superfamily member 10b)
- TIPE1 (TNF alpha induced protein 8 like 1)
- TIMM17A (translocase of inner mitochondrial membrane 17A)
- MTPAP (mitochondrial poly(A) polymerase)
- DPYSL2 (dihydropyrimidinase like 2)
- KMT2B (lysine methyltransferase 2B)
- ELAVL2 (ELAV like RNA binding protein 2)
- KMT5B (lysine methyltransferase 5B)
- TMEM131L (transmembrane 131 like)
- DNAJB6 (DnaJ heat shock protein family (Hsp40) member B6)
- TBL1XR1 (TBL1X/Y related 1)
- ZNF93 (zinc finger protein 93)
- ZNF264 (zinc finger protein 264)
- TXK (TXK tyrosine kinase)
- ZNF385A (zinc finger protein 385A)
- TPK1 (thiamin pyrophosphokinase 1)
- RPS6KA5 (ribosomal protein S6 kinase A5)
- KLF3 (KLF transcription factor 3)
- UNK (unk zinc finger)
- SERF1B (small EDRK-rich factor 1B)
- TMEM196 (transmembrane protein 196)
- HMBOX1 (homeobox containing 1)
- NME6 (NME/NM23 nucleoside diphosphate kinase 6)
- CLEC12B (C-type lectin domain family 12 member B)
- FHDC1 (FH2 domain containing 1)
- RNASEH1 (ribonuclease H1)
- SALL3 (spalt like transcription factor 3)
- PRKAR1A (protein kinase cAMP-dependent type I regulatory subunit alpha)
- ADAT2 (adenosine deaminase tRNA specific 2)

Weak evidence from PAR-CLIP, PMID 22100165 (17):
- A1CF (APOBEC1 complementation factor)
- ATAD2 (ATPase family AAA domain containing 2)
- SORCS2 (sortilin related VPS10 domain containing receptor 2)
- CEP170 (centrosomal protein 170)
- TMEM9B (TMEM9 domain family member B)
- WNK3 (WNK lysine deficient protein kinase 3)
- SLCO5A1 (solute carrier organic anion transporter family member 5A1)
- NRIP3 (nuclear receptor interacting protein 3)
- LLPH (LLP homolog, long-term synaptic facilitation factor)
- PFKFB2 (6-phosphofructo-2-kinase/fructose-2,6-biphosphatase 2)
- VPS50 (VPS50 subunit of EARP/GARPII complex)
- NPNT (nephronectin)
- EMC1 (ER membrane protein complex subunit 1)
- ITGA2 (integrin subunit alpha 2)
- SREK1IP1 (SREK1 interacting protein 1)
- TSR1 (TSR1 ribosome maturation factor)
- CADM2 (cell adhesion molecule 2)

Weak evidence from PAR-CLIP, PMID 22291592 (1):
MORC1

Weak evidence from PAR-CLIP, PMID 23446348 (81):
- ACTR2 (actin related protein 2)
- ACVR1B (activin A receptor type 1B)
- AGO3 (argonaute RISC catalytic component 3)
- BCL2L2 (BCL2 like 2)
- BMP8B (bone morphogenetic protein 8b)
- BTF3L4 (basic transcription factor 3 like 4)
- BTG3 (BTG anti-proliferation factor 3)
- CAVIN1 (caveolae associated protein 1)
- CENPQ (centromere protein Q)
- CEP72 (centrosomal protein 72)
- CNKSR3 (CNKSR family member 3)
- COX19 (cytochrome c oxidase assembly factor COX19)
- CRCP (CGRP receptor component)
- CREB1 (cAMP responsive element binding protein 1)
- CRISPLD2 (cysteine rich secretory protein LCCL domain containing 2)
- CYCS (cytochrome c, somatic)
- DCTN6 (dynactin subunit 6)
- DENND11 (DENN domain containing 11)
- DNAJC10 (DnaJ heat shock protein family (Hsp40) member C10)
- DNTTIP2 (deoxynucleotidyltransferase terminal interacting protein 2)
- EFCAB11 (EF-hand calcium binding domain 11)
- ELK4 (ETS transcription factor ELK4)
- EPS15L1 (epidermal growth factor receptor pathway substrate 15 like 1)
- FNBP1L (formin binding protein 1 like)
- FOXK1 (forkhead box K1)
- FXYD5 (FXYD domain containing ion transport regulator 5)
- FZD9 (frizzled class receptor 9)
- GINS4 (GINS complex subunit 4)
- GPR155 (G protein-coupled receptor 155)
- GRK7 (G protein-coupled receptor kinase 7)
- HMGB1 (high mobility group box 1)
- HNRNPR (heterogeneous nuclear ribonucleoprotein R)
- HYPK (huntingtin interacting protein K)
- KCNA7 (potassium voltage-gated channel subfamily A member 7)
- KCNMB1 (potassium calcium-activated channel subfamily M regulatory beta subunit 1)
- KIF6 (kinesin family member 6)
- KLHL36 (kelch like family member 36)
- LZIC (leucine zipper and CTNNBIP1 domain containing)
- MARCHF6 (membrane associated ring-CH-type finger 6)
- MDM2 (MDM2 proto-oncogene)
- MED16 (mediator complex subunit 16)
- MED18 (mediator complex subunit 18)
- MFN1 (mitofusin 1)
- MFSD8 (major facilitator superfamily domain containing 8)
- MIXL1 (Mix paired-like homeobox)
- MORF4L1 (mortality factor 4 like 1)
- NACC2 (NACC family member 2)
- NAGK (N-acetylglucosamine kinase)
- NARS1 (asparaginyl-tRNA synthetase 1)
- NEK8 (NIMA related kinase 8)
- NR2F6 (nuclear receptor subfamily 2 group F member 6)
- NUFIP2 (nuclear FMR1 interacting protein 2)
- PCBP2 (poly(rC) binding protein 2)
- PCLAF (PCNA clamp associated factor)
- PDPK1 (3-phosphoinositide dependent protein kinase 1)
- PHTF2 (putative homeodomain transcription factor 2)
- POLR1B (RNA polymerase I subunit B)
- PRIM1 (DNA primase subunit 1)
- QKI (QKI, KH domain containing RNA binding)
- QSOX1 (quiescin sulfhydryl oxidase 1)
- RBM20 (RNA binding motif protein 20)
- RESF1 (retroelement silencing factor 1)
- RRAGD (Ras related GTP binding D)
- SERF2 (small EDRK-rich factor 2)
- SLC28A1 (solute carrier family 28 member 1)
- SOCS5 (suppressor of cytokine signaling 5)
- SP4 (Sp4 transcription factor)
- TMEM134 (transmembrane protein 134)
- TMEM242 (transmembrane protein 242)
- TMEM38A (transmembrane protein 38A)
- TNRC6B (trinucleotide repeat containing adaptor 6B)
- TTC9 (tetratricopeptide repeat domain 9)
- WSB1 (WD repeat and SOCS box containing 1)
- YIPF4 (Yip1 domain family member 4)
- ZC3H12C (zinc finger CCCH-type containing 12C)
- ZNF180 (zinc finger protein 180)
- ZNF202 (zinc finger protein 202)
- ZNF417 (zinc finger protein 417)
- ZNF514 (zinc finger protein 514)
- ZNF682 (zinc finger protein 682)
- ZNF780A (zinc finger protein 780A)

Weak evidence from PAR-CLIP, PMID 23592263 (64):
- ADAR (adenosine deaminase RNA specific)
- AKAP11 (A-kinase anchoring protein 11)
- ANKRD33B (ankyrin repeat domain 33B)
- ANKRD50 (ankyrin repeat domain 50)
- ATXN7L3B (ataxin 7 like 3B)
- B2M (beta-2-microglobulin)
- BBX (BBX high mobility group box domain containing)
- BMP2 (bone morphogenetic protein 2)
- BSCL2 (BSCL2 lipid droplet biogenesis associated, seipin)
- BTG2 (BTG anti-proliferation factor 2)
- BZW1 (basic leucine zipper and W2 domains 1)
- CABLES1 (Cdk5 and Abl enzyme substrate 1)
- CAPN15 (calpain 15)
- CHSY1 (chondroitin sulfate synthase 1)
- CNOT4 (CCR4-NOT transcription complex subunit 4)
- CNOT6L (CCR4-NOT transcription complex subunit 6 like)
- COIL (coilin)
- CSNK1A1 (casein kinase 1 alpha 1)
- ERGIC2 (ERGIC and golgi 2)
- F3 (coagulation factor III, tissue factor)
- FHIP2A (FHF complex subunit HOOK interacting protein 2A)
- FOXQ1 (forkhead box Q1)
- GPR157 (G protein-coupled receptor 157)
- HMGB3 (high mobility group box 3)
- HSPA8 (heat shock protein family A (Hsp70) member 8)
- ICMT (isoprenylcysteine carboxyl methyltransferase)
- KIAA0513 (KIAA0513)
- KLF6 (KLF transcription factor 6)
- KRT10 (keratin 10)
- LPAR2 (lysophosphatidic acid receptor 2)
- MLLT1 (MLLT1 super elongation complex subunit)
- MYLIP (myosin regulatory light chain interacting protein)
- MYO1D (myosin ID)
- NFIB (nuclear factor I B)
- NIN (ninein)
- PDGFB (platelet derived growth factor subunit B)
- PDRG1 (p53 and DNA damage regulated 1)
- PITPNA (phosphatidylinositol transfer protein alpha)
- POFUT3 (protein O-fucosyltransferase 3)
- PRICKLE4 (prickle planar cell polarity protein 4)
- PTGFRN (prostaglandin F2 receptor inhibitor)
- PTP4A1 (protein tyrosine phosphatase 4A1)
- PXK (PX domain containing serine/threonine kinase like)
- RPS27A (ribosomal protein S27a)
- SEMA7A (semaphorin 7A (JohnMiltonHagen blood group))
- SGMS1 (sphingomyelin synthase 1)
- SGPL1 (sphingosine-1-phosphate lyase 1)
- SHOC2 (SHOC2 leucine rich repeat scaffold protein)
- SLC22A23 (solute carrier family 22 member 23)
- SLC30A1 (solute carrier family 30 member 1)
- SLC30A7 (solute carrier family 30 member 7)
- SMIM13 (small integral membrane protein 13)
- SOX4 (SRY-box transcription factor 4)
- SPRED1 (sprouty related EVH1 domain containing 1)
- TFAM (transcription factor A, mitochondrial)
- TPM4 (tropomyosin 4)
- TRIP10 (thyroid hormone receptor interactor 10)
- UGCG (UDP-glucose ceramide glucosyltransferase)
- ZBTB5 (zinc finger and BTB domain containing 5)
- ZDHHC20 (zDHHC palmitoyltransferase 20)
- ZFYVE21 (zinc finger FYVE-type containing 21)
- ZFYVE26 (zinc finger FYVE-type containing 26)
- ZNF652 (zinc finger protein 652)
- ZNF70 (zinc finger protein 70)

Weak evidence from PAR-CLIP, PMID 24398324 (8):
- C3orf38 (chromosome 3 open reading frame 38)
- ACER2 (alkaline ceramidase 2)
- PPP1R15B (protein phosphatase 1 regulatory subunit 15B)
- DNAJB9 (DnaJ heat shock protein family (Hsp40) member B9)
- MAP7 (microtubule associated protein 7)
- SKIL (SKI like proto-oncogene)
- TRIM37 (tripartite motif containing 37)
- MAPRE3 (microtubule associated protein RP/EB family member 3)

Weak evidence from PAR-CLIP, PMID 26701625 (8):
DCBLD2 EREG GPR183 MICOS10-NBL1 NBL1 PLEKHM1 RAB3IP SYNJ2BP

Weak evidence from PAR-CLIP, PMID 27292025 (9):
TRIM65 SLC12A6 ISY1 KPNA6 NR3C1 DSTYK SESN1 DPP9 PMAIP1

Weak evidence from qRT-PCR, PMID 24955218 (1):
- TP53 (tumor protein p53)

Weak evidence from qRT-PCR, PMID 25617127 (1):
- PTENP1 (phosphatase and tensin homolog pseudogene 1)
